# Diethylstilbestrol dimethyl ether
KEGG compound C14391
Also called: (E)-1,1'-(1,2-Diethyl-1,2-ethenediyl)bis(4-methoxybenzene)

Properties:
Formula: C20H24O2
Exact mass: 296.1776
Mol weight: 296.40

Cross-references:
CAS: 7773-34-4
PubChem: 17395391
ChEBI: 34701
NIKKAJI: J48.676K
